TLR3-DISC complex, atypical
Homo sapiens, CORUM

In untreated DU145 cells and in cells stimulated with IL-24 alone, only TRIF was associated with TLR3. Stimulation of cells by influenza A virus (hi-delNS1) resulted in the formation of a complex that contained TLR3, TRIF, RIP1, FADD, cFLIPL, cFLIPS and pro-caspase-8 (CORUM-ID 8677). cFLIP was absent from the complex when cells were additionally co-stimulated with IL-24 and pronounced caspase-8 activation was observed. (PMID:23449395)

Synonyms: TLR3-associated death-inducing signaling complex, atypical
Functions: pattern recognition receptor signaling pathway; toll-like receptor signaling pathway; apoptotic process; toll-like receptor 3 signaling pathway; innate immune response; defense response to virus
Cell line: DU145 cells, infected with IL-24 encoding influenza A virus
Purification: coimmunoprecipitation
Reference: PMID 23449395

Subunits (5):
- CASP8 (caspase 8): Caspase-8
- FADD (Fas associated via death domain): FAS-associated death domain protein
- RIPK1 (receptor interacting serine/threonine kinase 1): Receptor-interacting serine/threonine-protein kinase 1
- TICAM1 (TIR domain containing adaptor molecule 1): TIR domain-containing adapter molecule 1
- TLR3 (toll like receptor 3): Toll-like receptor 3
